Reaction: 1,4-alpha-D-glucan glucohydrolase
KEGG reaction R01790

Equation:
Starch + H2O <=> D-Glucose + Starch

Compounds:
H2O (C00001, H2O)
D-Glucose (C00031, C6H12O6)
Starch (C00369, (C12H20O10)n)

Pathways:
Starch and sucrose metabolism (map00500)
Metabolic pathways (map01100)

Enzymes:
glucan 1,4-alpha-glucosidase (EC 3.2.1.3)

Orthologs:
glucoamylase (SGA1, K01178): budding yeast SGA1
maltase-glucoamylase (MGAM, K12047): human MGAM, MGAM2
glucan 1,4-alpha-glucosidase (susB, K21574)

Comment:
Same as: R06199
